Relations of Homo sapiens TRIT1 in HumanCyc, through Pathway Commons
These relations were computed from reaction records, so a cited paper may support only one of the underlying steps.

TRIT1 catalyses a step that follows the step catalysed by IDI1 [PMID 8806705, 11111046, 15870694, 24126054, 24901367, 25261850]; IDI2 [PMID 8806705, 11111046, 15870694, 17202134, 24126054, 24901367 and 1 more].
TRIT1 controls consumption of prenyl diphosphate(3-).